Reaction: a reduced two electron carrier (MNXM36) + crotonobetainyl-CoA (MNXM732837) = 4-(trimethylamino)butanoyl-CoA (MNXM738399) + Acceptor (MNXM8975)
Not balanced or not checked.
Compounds:
- a reduced two electron carrier (MNXM36; metacycM:Donor-H2), H4*, charge 0, SMILES [H][*]([H])([H])[H]
- crotonobetainyl-CoA (MNXM732837; chebi:60933), C28H44N8O17P3S, charge -3, SMILES CC(C)(COP(=O)([O-])OP(=O)([O-])OC[C@H]1O[C@@H](N2C=NC3=C2N=CN=C3N)[C@H](O)[C@@H]1OP(=O)([O-])[O-])[C@@H](O)C(=O)NCCC(=O)NCCSC(=O)/C=C/C[N+](C)(C)C
- 4-(trimethylamino)butanoyl-CoA (MNXM738399; chebi:61513), C28H46N8O17P3S, charge -3, SMILES CC(C)(COP(=O)([O-])OP(=O)([O-])OC[C@H]1O[C@@H](N2C=NC3=C2N=CN=C3N)[C@H](O)[C@@H]1OP(=O)([O-])[O-])[C@@H](O)C(=O)NCCC(=O)NCCSC(=O)CCC[N+](C)(C)C
- Acceptor (MNXM8975; keggC:C00028)

The same reaction in each source database:
- ModelSEED: gamma-butyrobetainyl-CoA + Acceptor = crotonobetainyl-CoA + Donor-H2

Names: CROBETREDUCT-RXN.c
EC numbers: 1.3.99.-
Source identifiers: ModelSEED rxn19329
MetaNetX MNXR175377
